chitin degradation locus of Pseudoalteromonas luteoviolacea (PUL0208)

Experimentally studied polysaccharide utilization locus (dbCAN-PUL).
Substrate: chitin
Direction: degradation
Organism: Pseudoalteromonas luteoviolacea
Genome: AH007017.2, 89-8199
Loci: chiABC
Evidence: growth assay, clone and expression, enzyme activity assay
PMID: 31213521+10220172
CAZyme families: AA10|CBM5|CBM5,GH18,GH18|CBM5|CBM5
Paper: Marine Chitinolytic Pseudoalteromonas Represents an Untapped Reservoir of Bioactive Potential. 31213521, mSystems. 2019 Jun 18;4(4):e00060-19. doi: 10.1128/mSystems.00060-19.

Chitin is the most abundant polymer in the marine environment and a nutrient-rich surface for adhering marine bacteria. We have previously shown that chitin can induce the production of antibiotic compounds in Vibrionaceae, suggesting that the discovery of novel bioactive molecules from bacteria can be facilitated by mimicking their natural habitat. The purpose of this study was to determine the glycosyl hydrolase (GH) profiles of strains of the genus Pseudoalteromonas to enable selection of presumed growth substrates and explore possible links to secondary metabolism. Genomic analyses were conducted on 62 pigmented and 95 nonpigmented strains. Analysis of the total GH profiles and multidimensional scaling suggested that the degradation of chitin is a significant trait of pigmented strains, whereas nonpigmented strains seem to be driven toward the degradation of alga-derived carbohydrates. The genomes of all pigmented strains and 40 nonpigmented strains encoded at least one conserved chitin degradation cluster, and chitinolytic activity was phenotypically confirmed. Additionally, the genomes of all pigmented and a few nonpigmented strains encoded chitinases of the rare GH family 19. Pigmented strains devote up to 15% of their genome to secondary metabolism, while for nonpigmented species it was 3% at most. Thus, pigmented Pseudoalteromonas strains have a bioactive potential similar to that of well-known antibiotic producers of the Actinobacteria phylum. Growth on chitin did not measurably enhance the antibacterial activity of the strains; however, we demonstrated a remarkable co-occurrence of chitin degradation and the potential for secondary metabolite production in pigmented Pseudoalteromonas strains. This indicates that chitin and its colonizers of the Pseudoalteromonas genus represent a so far underexplored niche for novel enzymes and bioactive compounds.IMPORTANCE Infectious bacteria are developing and spreading resistance to conventional treatments at a rapid pace. To provide novel potent antimicrobials, we must develop new bioprospecting strategies. Here, we combined in silico and phenotypic approaches to explore the bioactive potential of the marine bacterial genus Pseudoalteromonas We found that pigmented strains in particular represent an untapped resource of secondary metabolites and that they also harbor an elaborate chitinolytic machinery. Furthermore, our analysis showed that chitin is likely a preferred substrate for pigmented species, in contrast to nonpigmented species. Potentially, chitin could facilitate the production of new secondary metabolites in pigmented Pseudoalteromonas strains.

Genes in order:

chiA, 89-3253 (+): CAZyme, GH18
chiB, 3497-5074 (+): CAZyme, AA10 + CBM5 + CBM5
chiC, 5590-8199 (+): CAZyme, GH18 + CBM5 + CBM5